A lipid-related gene of Caenorhabditis elegans (LIPID MAPS Proteome Database).

Similarity: Belongs to the acyl-CoA dehydrogenase family
Similarity: Belongs to the acyl-CoA dehydrogenase family. {ECO:0000256 RuleBase:RU004309}.
KEGG pathways: beta-Alanine metabolism; beta-Oxidation; Carbon metabolism; Fatty acid degradation; Fatty acid metabolism; Malonate semialdehyde pathway, propanoyl-CoA => Acetyl-CoA; Metabolic pathways; Propanoate metabolism; Valine, leucine and isoleucine degradation
Reactome pathways: Beta oxidation of decanoyl-CoA to octanoyl-CoA-CoA; Beta oxidation of octanoyl-CoA to hexanoyl-CoA; Fatty acid, triacylglycerol, and ketone body metabolism; Metabolism; Metabolism of lipids and lipoproteins; Mitochondrial Fatty Acid Beta-Oxidation; mitochondrial fatty acid beta-oxidation of saturated fatty acids; mitochondrial fatty acid beta-oxidation of unsaturated fatty acids; PPARA activates gene expression; Regulation of lipid metabolism by Peroxisome proliferator-activated receptor alpha (PPARalpha)
GO function: acyl-CoA dehydrogenase activity (IEA); flavin adenine dinucleotide binding (IEA)
Domains: Acyl-CoA dehydrogenase, conserved site; Acyl-CoA dehydrogenase/oxidase C-terminal; Acyl-CoA dehydrogenase/oxidase, N-terminal; Acyl-CoA dehydrogenase/oxidase, N-terminal and middle domain; Acyl-CoA oxidase/dehydrogenase, central domain

This is acdh-7, Protein ACDH-7 (Caenorhabditis elegans).